enabled by FSH1 Scer
Organism: Saccharomyces cerevisiae S288C
Type: Gene Ontology causal activity model
Gene products: FSH1

Activities:
1. hydrolase activity, acting on ester bonds, enabled by FSH1 [PMID 32182256]
   part of: apoptotic process [PMID 31363875]
2. phosphatidylcholine lysophospholipase A1 activity, enabled by FSH1 [PMID 32920715]
   input: lysophosphatidylserine 18:1(1-) [PMID 32920715]